Caption: Signaling pathway models control polar cell growth in root hairs and pollen tubes. (A) Illustration of growing root. A root hair emerges from an epidermal cell. (B) Higher-magnification image of the dotted square region in A. FER interacts with ROPGEF via its cytosolic kinase domain. RHOGEF interacts with and activates RAC/ROP via exchanging GTP from GDP. Downstream signaling activates NADPH oxidase to produce ROS, leading to influx of Ca2+ from extracellular space. ROS and Ca2+ enhance tip growth. Auxin likely activates ROP signaling to promote tip growth. (C) Illustration of a pollen tube reaching an ovule. An ovule contains a female gametophyte consisting of an egg cell (EC), a central cell (CC), three antipodal cells (AC), and two synergid cells (SC). (D) Higher-magnification image of dotted square region in C. Based on the molecular similarity, ANX1/2 may function as a membrane-localized receptor that activates downstream ROP signaling for pollen tube elongation. FER expressed in synergid cells may release a signal or may sequester putative ligands for ANX1/2, leading to the arrest of pollen tube growth and the rupture of the pollen tube.
Paper: FERONIA as an upstream receptor kinase for polar cell growth in plants. Masahiro M. Kanaoka, et al. Proc Natl Acad Sci U S A. 2010 Oct 12;107(41):17461-17462. PMC2955117, Fig. 1
Pathway figure: Signaling pathway models control polar cell growth in root hairs and pollen tubes
